Metabolic pathway of transformation of sugars into fatty acids and highlighting the possible contributes of photosynthesis
Fruit Photosynthesis: More to Know about Where, How and Why. Andreia Garrido, et al. Plants (Basel). 2023 Jul;12(13). PMC10347175, F3

Metabolic pathway of transformation of sugars into fatty acids and highlighting the possible contributes of photosynthesis. Abbreviations: Glc-6-P, glucose-6-phosphate; GAP, glyceraldehydes-3-phosphate; PEP, phosphoenolpyruvate; Fru-6P, fructose-6-phosphate; PGA, 3-phosphoglyceric acid; PDH, pyruvate dehydrogenase; AcCoA, acetyl-CoA; FAS, fatty acid synthesis; OPPP, oxidative pentose phosphate pathway; PRK, phosphoribulokinase; E4P, erythrose-4-phosphate; RuBP, ribulose-1,5-bisphosphate. TAGs, triacylglycerides. Adapted from [64,150,173]. Reproduced with permission from John Ohlrogge, The capacity of green oilseeds to utilize photosynthesis to drive biosynthetic processes, 2004, 136, page 2706, and by permission of Oxford University Press

Text mining of the figure suggests these Homo sapiens genes: PLK3, RASA1, RGS6, PAEP, PREP, PTPN22, PSEN2, TFF1, TAS2R64P, ATP8A2, DECR1, PDP1, DLAT, DLD, PDHA1, PDHA2, PDHB, PDHX, FAS, FASN
